# C2CD2
Organism: Homo sapiens
Identifier: Q9Y426
Protein name: C2 domain-containing protein 2

Regulation collected from pathway and interaction resources:
AR (Androgen receptor) regulates transcription of C2CD2 [HTRIdb; PMID 20610535]

Intercellular roles and location: intracellular, transmembrane